Regulator: FNIP2 (folliculin interacting protein 2)
Species: Homo sapiens
Database: CollecTRI2
Regulator class: other regulator or complex
Content: signed links from curated resources and from text mining of abstracts (ExTRI2); counts in brackets are statements of an increase or a decrease

Repressed targets (1):
- GPNMB (glycoprotein nmb): GOA; PMID 21209915
